RNA-Containing-Guanosine (cpd36659) in ModelSEED biochemistry

formula C15H18N5O17P3R3, charge -3; SMILES *OP(=O)([O-])OC[C@H]1O[C@@H](n2cnc3c(=O)[nH]c(N)nc32)[C@H](O)[C@@H]1OP(=O)([O-])OC[C@H]1O[C@@H](*)[C@H](O)[C@@H]1OP(=O)([O-])O*

Synonyms: an [RNA] containing guanosine

MetaCyc RNA-Containing-Guanosine

Consumed in:
- RNA-Containing-Guanosine <=> 5Prime-OH-Terminated-RNAs + RNA-3-Guanosine-23-Cyclophosphate (rxn42990)
- H2O + RNA-Containing-Guanosine <=> H+ + 5Prime-OH-Terminated-RNAs + RNA-3prime-Guanosine-3prime-P (rxn45204, EC 3.1.27.3)